D-alanine degradation in Shigella boydii serotype 4 (strain Sb227)

Class: Amino-acid degradation

Sub-pathway: NH(3) and pyruvate from D-alanine
Step 1 of 1: D-amino acid dehydrogenase, gene dadA (SBO_1883), UniProt Q31ZN0, EC 1.4.99.-
  a D-alpha-amino acid + A + H2O = a 2-oxocarboxylate + AH2 + NH4(+) [RHEA:18125]
  Cofactors: FAD
  Function: Oxidative deamination of D-amino acids.
